MNXR190784: CDP-2-O-(3'-hydroxy)geranyl-3-O-geranyl-sn-glyceroserine O-archaetidyltransferase

Reaction: CMP + 2-O-(3'-hydroxy)geranyl-3-O-geranyl-sn-glyceroserine = L-serine + CDP-2-O-(3'-hydroxy)geranyl-3-O-geranyl-sn-glycerol
Not balanced or not checked.

The same reaction in each source database:
- BiGG CDGGGSAT2: CMP C9H12N3O8P + H+ + 2-O-(3'-hydroxy)geranyl-3-O-geranyl-sn-glyceroserine = L-Serine + CDP-2-O-(3'-hydroxy)geranyl-3-O-geranyl-sn-glycerol
- ModelSEED rxn10459 (CDP-2-O-(3'-hydroxy)geranyl-3-O-geranyl-sn-glyceroserine O-archaetidyltransferase; CDGGGSAT2): L-Serine + CDP-2-O-(3'-hydroxy)geranyl-3-O-geranyl-sn-glycerol = CMP + H+ + 2-O-(3'-hydroxy)geranyl-3-O-geranyl-sn-glyceroserine
